RHEA:25367: momilactone-A synthase

Enzyme classification: EC 1.1.1.295, momilactone-A synthase
Equation: 3beta-hydroxy-9beta-pimara-7,15-dien-19,6beta-olide + NADP(+) = momilactone A + NADPH + H(+)
Left side:
- 3beta-hydroxy-9beta-pimara-7,15-dien-19,6beta-olide [3β-hydroxy-9β-pimara-7,15-dien-19,6β-olide]: CHEBI:49195; formula C20H28O3, charge 0; SMILES C=C[C@]1(C)CC[C@@H]2C(=C[C@H]3OC(=O)[C@]4(C)[C@H]3[C@]2(C)CC[C@@H]4O)C1
- NADP(+) [NADP(3−)]: CHEBI:58349; formula C21H25N7O17P3, charge -3; SMILES NC(=O)c1ccc[n+]([C@@H]2O[C@H](COP(=O)([O-])OP(=O)([O-])OC[C@H]3O[C@@H](n4cnc5c(N)ncnc54)[C@H](OP(=O)([O-])[O-])[C@@H]3O)[C@@H](O)[C@H]2O)c1
Right side:
- momilactone A: CHEBI:49191; formula C20H26O3, charge 0; SMILES C=C[C@]1(C)CC[C@@H]2C(=C[C@H]3OC(=O)[C@@]4(C)C(=O)CC[C@@]2(C)[C@@H]34)C1
- NADPH [NADPH(4−)]: CHEBI:57783; formula C21H26N7O17P3, charge -4; SMILES NC(=O)C1=CN([C@@H]2O[C@H](COP(=O)([O-])OP(=O)([O-])OC[C@H]3O[C@@H](n4cnc5c(N)ncnc54)[C@H](OP(=O)([O-])[O-])[C@@H]3O)[C@@H](O)[C@H]2O)C=CC1
- H(+) [hydron]: CHEBI:15378; formula H, charge 1; SMILES [H+]
Reaction SMILES (left to right): [H][C@@]12[C@]3(C)CC[C@H](O)[C@]1(C)C(=O)O[C@]2([H])/C=C1/C[C@](C)(C=C)CC[C@]13[H].NC(=O)C1=CC=C[N+]([C@@H]2O[C@H](COP(=O)([O-])OP(=O)([O-])OC[C@H]3O[C@@H](N4C=NC5=C4N=CN=C5N)[C@H](OP(=O)([O-])[O-])[C@@H]3O)[C@@H](O)[C@H]2O)=C1>>[H][C@]12[C@]3(C)C(=O)CC[C@]1(C)[C@]1([H])CC[C@@](C)(C=C)C/C1=C/[C@@]2([H])OC3=O.NC(=O)C1=CN([C@@H]2O[C@H](COP(=O)([O-])OP(=O)([O-])OC[C@H]3O[C@@H](N4C=NC5=C4N=CN=C5N)[C@H](OP(=O)([O-])[O-])[C@@H]3O)[C@@H](O)[C@H]2O)C=CC1.[H+]
Status: approved, chemically balanced.
Gene Ontology function: GO:0102960 momilactone-A synthase [NAD(P)H] activity
Cross-references: MetaCyc RXN-9290; KEGG R08917

Enzymes curated in Swiss-Prot (1 proteins, 1 organisms):
- Oryza sativa subsp. japonica (Rice): Os04g0179200, Momilactone A synthase (Q7FAE1)

Literature: PMID:12005050, PMID:17872948
